Alg12 (MGI:MGI:2385025)
GO-CAM causal activity model. Organism: Mus musculus.

Annotated activities:
- Alg12 has mannosyltransferase activity [sequence orthology: PMID 11983712]
- Alg12 acts causally upstream of or within dolichol-linked oligosaccharide biosynthetic process [sequence orthology: PMID 11983712]